Regulon: SMb21706 regulon
Organism: Rhizobium sp. NGR234
Source: RegPrecise 3
Regulator type: Transcription factor
Regulation mode: repressor
Size: 2 genes in 1 operons
Method: comparative genomics reconstruction; positions are relative to the first gene's start codon
Biological process: Sugar utilization
Regulator family: LacI
Regulator locus tag: NGR_b18600
Regulog: SMb21706 - Rhizobiales

Regulated operons:
Operon SMb21706-SMb20634
  Site: ATGAGAAAACGTTTTCTCAT at -45 (score 6.7)
  SMb21706 (NGR_b18600): Transcriptional regulator, LacI family
  SMb20634 (NGR_b18590): sugar ABC transporter, periplasmic solute-binding protein
